TAS2R45 (taste receptor, type 2, member 45)
Signalling relations curated in SPIKE. Organism: Homo sapiens.

Member of: TASTE2 (family)